# Bornaprine (INN)
KEGG drug D07302

Properties
* Formula: C21H31NO2
* Exact mass: 329.2355
* Mol weight: 329.48

Efficacy
* Antiparkinsonian

Pathways of the targets
* Neuroactive ligand-receptor interaction (hsa04080)
* Cholinergic synapse (hsa04725)

Class
* Neuropsychiatric agent
* DG01491  Muscarinic cholinergic receptor antagonist
* DG01745  Anticholinergic antiparkinson agent

Classification
* Anatomical Therapeutic Chemical (ATC) classification > N NERVOUS SYSTEM > N04 ANTI-PARKINSON DRUGS > N04A ANTICHOLINERGIC AGENTS > N04AA Tertiary amines > N04AA11 Bornaprine
* Drug groups > Neuropsychiatric agent > DG01491  Muscarinic cholinergic receptor antagonist > DG01745  Anticholinergic antiparkinson agent
* Target-based classification of drugs > G Protein-coupled receptors > Rhodopsin family > Acetylcholine (muscarinic) > CHRM

Comment
* ATC code: N04AA11

Cross-references
* CAS: 20448-86-6
* PubChem: 51091639
* LigandBox: D07302
* J-GLOBAL: J10.942H
